A KEGG ortholog group

## Reactions catalysed
(22S)-Hydroxy-3-oxochol-4-en-24-oyl-CoA + NAD+ <=> 3,22-Dioxochol-4-en-24-oyl-CoA + NADH + H+ (R13470)

## Pathways
Steroid degradation (map00984)
Microbial metabolism in diverse environments (map01120)

The ortholog described above: (22S)-hydroxy-3-oxochol-4-en-24-oyl-CoA dehydrogenase
KEGG ortholog K28219
Symbol: chsB1, hsd4A
EC: 1.1.1.-

## Genes in model organisms
Mycobacterium tuberculosis H37Rv: hsd4A
